Curated chemical-gene interactions, Comparative Toxicogenomics Database
Organism: Homo sapiens

Effects on cell and tissue processes:
- the compound results in increased regulation of blood pressure, in Cardiovascular System (PMID 841782)
- Hydralazine inhibits the reaction [the compound results in increased regulation of blood pressure], in Cardiovascular System (PMID 841782)

Compound: Carmine (MeSH D002329)
